Organism: Tropheryma whipplei (strain TW08/27) (Whipple's bacillus)

Member: Coproporphyrin III ferrochelatase, gene cpfC (TW747), UniProt Q83H94, EC 4.99.1.9
  coproporphyrin III + Fe(2+) => Fe-coproporphyrin III + 2 H(+) [RHEA:49572]
  Location: Cytoplasm
  Evidence for the pathway: by sequence model

Pathway: protoheme biosynthesis (porphyrin-containing compound metabolism) in Tropheryma whipplei (strain TW08/27) (Whipple's bacillus).
